MNXR123546: 3-oxo-arachidoyl-[acp] reductase

Reaction: O-(S-3-oxoeicosanoylpantetheine-4'-phosphoryl)-L-serine residue (MNXM10087) + H(+) (MNXM1) + NADPH (MNXM738702) = O-(S-3R-hydroxyeicosanoylpantetheine-4'-phosphoryl)-L-serine residue (MNXM12842) + NADP(+) (MNXM5)
Mass and charge balanced.
Compounds:
- O-(S-3-oxoeicosanoylpantetheine-4'-phosphoryl)-L-serine residue (MNXM10087; chebi:83440), C34H61N3O10PS*2, charge -1, SMILES [*]N[C@@H](COP(=O)([O-])OCC(C)(C)[C@@H](O)C(=O)NCCC(=O)NCCSC(=O)CC(=O)CCCCCCCCCCCCCCCCC)C([*])=O
- H(+) (MNXM1; mnx:PROTON), H, charge 1, SMILES [H+]
- NADPH (MNXM738702; chebi:57783), C21H26N7O17P3, charge -4, SMILES NC(=O)C1=CN([C@@H]2O[C@H](COP(=O)([O-])OP(=O)([O-])OC[C@H]3O[C@@H](N4C=NC5=C4N=CN=C5N)[C@H](OP(=O)([O-])[O-])[C@@H]3O)[C@@H](O)[C@H]2O)C=CC1
- O-(S-3R-hydroxyeicosanoylpantetheine-4'-phosphoryl)-L-serine residue (MNXM12842; chebi:83441), C34H63N3O10PS*2, charge -1, SMILES [*]N[C@@H](COP(=O)([O-])OCC(C)(C)[C@@H](O)C(=O)NCCC(=O)NCCSC(=O)C[C@H](O)CCCCCCCCCCCCCCCCC)C([*])=O
- NADP(+) (MNXM5; chebi:58349), C21H25N7O17P3, charge -3, SMILES NC(=O)C1=CC=C[N+]([C@@H]2O[C@H](COP(=O)([O-])OP(=O)([O-])OC[C@H]3O[C@@H](N4C=NC5=C4N=CN=C5N)[C@H](OP(=O)([O-])[O-])[C@@H]3O)[C@@H](O)[C@H]2O)=C1
EC numbers: 1.1.1.100 (3-oxoacyl-[acyl-carrier-protein] reductase); 2.3.1.-

The same reaction in each source database:
- MetaCyc RXN1G-349: a (3R)-3-hydroxyicosanoyl-[acp] + NADP+ <= a 3-oxoicosanoyl-[acp] + NADPH + H+
- ModelSEED rxn26630 (3-oxo-arachidoyl-[acp] reductase; RXN1G-349.c): NADPH + H+ + 3-oxo-arachidoyl-ACPs = NADP + R-3-hydroxyarachidoyl-ACPs
